Reaction: 2 Malonyl-CoA + Butanoyl-CoA <-> 3 Coenzyme A + 2 CO2 + Butyryl triketide pyrone (SABIO-RK)

Cannabis sativa: 3,5,7-trioxododecanoyl-CoA synthase (EC 2.3.1.206), OLS (B1Q2B6). Source: Characterization of olivetol synthase, a polyketide synthase putatively involved in cannabinoid biosynthetic pathway (PMID 19454282).
  - Malonyl-CoA + Butanoyl-CoA => Butyryl triketide pyrone + CO2 + Coenzyme A; tissue leaf; rate law Michaelis-Menten; recombinant; pH 5.5, 30 °C; concentration(Malonyl-CoA) 0.0002 M, kcat/Km(Butanoyl-CoA) 134 M^-1 s^-1, Km(Butanoyl-CoA) 8.89e-05 M, kcat 0.01198 s^-1